# ArgR regulon

Organism: Macrococcus caseolyticus JCSC5402
Source: RegPrecise 3
Regulator type: Transcription factor
Regulation mode: repressor
Size: 6 genes in 3 operons
Method: comparative genomics reconstruction; positions are relative to the first gene's start codon

Regulated operons:
Operon artPQ-artM
  Site: TTGTATAATTATTCTA at -56 (score 4.6)
  artPQ (MCCL_1584): Arginine ABC transporter, substrate-binding and permease protein
  artM (MCCL_1583): Arginine ABC transporter, ATP-binding protein
Operon argR-recN
  Site: ATGTATAAATATGCAC at -29 (score 4.6)
  argR (MCCL_1165): arginine repressor
  recN (MCCL_1164): DNA repair protein
Operon argG-argH
  Sites: ATGAATAATTATACTT at -96 (score 5.1); ATGTATATTAATTAAT at -50 (score 5)
  argG (MCCL_0587): argininosuccinate synthase
  argH (MCCL_0586): argininosuccinate lyase

Biological process: Arginine biosynthesis; Arginine degradation
Effector: Arginine
Regulator family: ArgR
Regulator locus tag: MCCL_1165
Regulog: ArgR - Staphylococcaceae
